# The Bedaquiline (BDQ) Family (TC 2.B.42)

Transporter Classification Database family. Class 2: Electrochemical Potential-driven Transporters; subclass 2.B: Nonribosomally synthesized porters.

The Bedaquiline (BDQ) Family Bedaquiline, sold under the brand name Sirturo, is a medication used to treat active tuberculosis. It is specifically used to treat multidrug resistant tuberculosis (MDR-TB) when other treatments cannot be used. It is an inhibitor of the mycobacterial F1Fo-ATP synthase, and apparently bind to the c subunit. BDQ ultimately causes mycobacterial cell death as an uncoupling agent. Hards et al. 2018 demonstrated that BDQ can inhibit ATP synthesis in Escherichia coli by functioning as a H+/K+ ionophore, causing transmembrane pH and potassium gradients to be equilibrated. Despite the apparent lack of a BDQ-binding site, incorporating the E. coli Fo subunit into liposomes enhanced the ionophoric activity of BDQ. The authors discussed the possibility that localization of BDQ at F1Fo-ATP synthases enables BDQ to create an uncoupled microenvironment, by antiporting H+/K+ Ionophoric properties may be desirable in high-affinity antimicrobials targeting integral membrane proteins.